Text mining of the figure suggests these Homo sapiens genes: CYSLTR1, FCER1A, CCL28, CD4, GATA3
Text mining of the figure suggests these Mus musculus genes: Cysltr1, Fcer1a, Ccl28, Cd4, Gata3

Caption: Sendai virus infects murine airway ciliated epithelial cells, leading to accumulation of CD49d expressing neutrophils (PMN) in a CysLTR1 dependent fashion. Through CD11b and an unknown ligand, these cells interact with lung conventional dendritic cells (cDC) driving expression of the high-affinity IgE receptor (FcεRI) on cDC. At the same time, anti-SeV IgE (Antiviral IgE) is made; crosslinking of FcεRI on the cDC leads to production of the chemokine CCL28, which recruits IL-13 producing lymphocytes to the airways. IL-13 drives development of mucous cell metaplasia and airway hyperreactivity. As shown on the right side of the figure, intranasal exposure to an innocuous environmental antigen (shown as peanut or pollen) during the antiviral immune response in mice results in IgE production against that antigen. See text for more details.
Paper: Respiratory viral infections and atopic development: From possible mechanisms to advances in treatment. Lisa M. Martorano, et al. Eur J Immunol. ;48(3):407-414. PMC5844827, F1
Pathway figure: Respiratory viral infections and atopic development: From possible mechanisms to advances in treatment
